Nmnat2 (MGI:MGI:2444155)
Organism: Mus musculus
Type: Gene Ontology causal activity model

Other statements:
- Nmnat2 (located in Golgi apparatus) [PMID 20943658]
- Nmnat2 (located in late endosome) [PMID 20943658]
- Nmnat2 (located in synapse (part of neuron)) [PMID 20943658]
- Nmnat2 (located in trans-Golgi network) [PMID 20943658]